Organism: Homo sapiens

Receptors in cell-cell communication lists:
- CYSLTR1 (Cysteinyl leukotriene receptor 1): listed by MetaLinksDB; metabolite binding; score 800; metabolite inhibition
- LTB4R (Leukotriene B4 receptor 1): listed by MetaLinksDB; metabolite binding; score 800
- LTB4R2 (Leukotriene B4 receptor 2): listed by MetaLinksDB; metabolite binding; score 815

Ligand: Pranlukast